Ortholog: homeobox even-skipped homolog protein
KEGG ortholog K09320
Symbol: EVX

Functional classification:
KEGG Orthology (KO) > Brite Hierarchies > Protein families: genetic information processing > Transcription factors
Transcription factors > Eukaryotic type > Helix-turn-helix > Homeo domain ANTP: HOXL

Genes in model organisms:
Homo sapiens (human): EVX1, EVX2
Mus musculus (house mouse): Evx1, Evx2
Drosophila melanogaster (fruit fly): eve
Rattus norvegicus (rat): Evx1, Evx2
Danio rerio (zebrafish): eve1, evx2, evx1

References:
Faiella A et al. Isolation and mapping of EVX1, a human homeobox gene homologous to even-skipped, localized at the 5' end of HOX1 locus on chromosome 7. Nucleic Acids Res 19:6541-5 (1991) PMID:1684419
D'Esposito M et al. EVX2, a human homeobox gene homologous to the even-skipped segmentation gene, is localized at the 5' end of HOX4 locus on chromosome 2. Genomics 10:43-50 (1991) PMID:1675198
Kalisz M et al. EVEN-SKIPPED HOMEOBOX 1 controls human ES cell differentiation by directly repressing GOOSECOID expression. Dev Biol 362:94-103 (2012) doi:10.1016/j.ydbio.2011.11.017
